MNXR207316: reaction in the MetaNetX namespace

Reaction: hydrogencarbonate (MNXM1094693) [side 1] + S-Glutathionyl-Ethacrynic-Acid (MNXM1372797) [side 1] + dopamine (MNXM205) [side 2] = hydrogencarbonate (MNXM1094693) [side 2] + S-Glutathionyl-Ethacrynic-Acid (MNXM1372797) [side 2] + dopamine (MNXM205) [side 1]
Mass and charge balanced. Transport between compartments.
Compounds:
- hydrogencarbonate (MNXM1094693; chebi:17544), CHO3, charge -1, SMILES [H]OC(=O)[O-]
- S-Glutathionyl-Ethacrynic-Acid (MNXM1372797; vmhM:HC02201), C23H25Cl2N3O9S, charge -1, SMILES C=C(CC)C(=O)C1=C(Cl)C(Cl)=C(OCC(=O)SC[C@H](N=C([O-])CCC(N)C([O])=O)C(O)=NCC(=O)O)C=C1
- dopamine (MNXM205; chebi:59905), C8H12NO2, charge 1, SMILES [NH3+]CCC1=CC=C(O)C(O)=C1

The same reaction in each source database:
- VMH r2496: Bicarbonate [extracellular] + Dopamine [cytosol] + S-Glutathionyl-Ethacrynic-Acid [extracellular] => Bicarbonate [cytosol] + Dopamine [extracellular] + S-Glutathionyl-Ethacrynic-Acid [cytosol]
